Organism: Bordetella bronchiseptica (strain ATCC BAA-588 / NCTC 13252 / RB50) (Alcaligenes bronchisepticus)

Member: tRNA (guanine-N(7)-)-methyltransferase, gene trmB (BB0510), UniProt Q7WQ22, EC 2.1.1.33
  guanosine(46) in tRNA + S-adenosyl-L-methionine = N(7)-methylguanosine(46) in tRNA + S-adenosyl-L-homocysteine [RHEA:42708]
  Evidence for the pathway: by sequence model

Pathway: N(7)-methylguanine-tRNA biosynthesis (trna modification) in Bordetella bronchiseptica (strain ATCC BAA-588 / NCTC 13252 / RB50) (Alcaligenes bronchisepticus).
